Regulon: BioR regulon
Species: Paracoccus denitrificans PD1222
Database: RegPrecise 3
Biological process: Biotin biosynthesis
Regulator family: GntR/Others
Regulator locus tag: Pden_2922, Pden_1431
Regulog: BioR - Rhodobacterales
Regulator type: Transcription factor
Regulation mode: repressor
Size: 10 genes in 4 operons
Method: comparative genomics reconstruction; positions are relative to the first gene's start codon

Regulated operons:
- bioR. Site: TTATCGACAA at -39 (score 4.3). Genes: bioR (Pden_2922): Biotin metabolism regulatory protein BioR, GntR family.
- bioR. Site: TTATCTATAA at -13 (score 4.8). Genes: bioR (Pden_1431): Biotin metabolism regulatory protein BioR, GntR family.
- bioB-bioF-bioD-bioA-bioG-bioC. Sites: TAATAGATAA at -80 (score 4.2); TTATAGATAC at -37 (score 4.1). Genes: bioB (Pden_2916): Biotin synthase (EC 2.8.1.6); bioF (Pden_2917): 8-amino-7-oxononanoate synthase (EC 2.3.1.47); bioD (Pden_2918): Dethiobiotin synthetase (EC 6.3.3.3); bioA (Pden_2919): Adenosylmethionine-8-amino-7-oxononanoate aminotransferase (EC 2.6.1.62); bioG (Pden_2920): Biotin synthesis protein bioG; bioC (Pden_2921): Biotin synthesis protein bioC.
- bioY-bioB. Sites: TTATCTATAA at -84 (score 4.8); TTATAGATAG at -40 (score 4.4). Genes: bioY (Pden_1432): Core component BioY of biotin ECF transporter; bioB (Pden_1433): Biotin synthase (EC 2.8.1.6).
